Organism: Staphylococcus aureus (strain N315)

Sub-pathway: (4-hydroxyphenyl)pyruvate from prephenate (NAD(+) route)
Step 1 of 1: Prephenate dehydrogenase, gene tyrA (SA1197), UniProt Q7A5R7, EC 1.3.1.12
  prephenate + NAD(+) = 3-(4-hydroxyphenyl)pyruvate + CO2 + NADH [RHEA:13869]

Pathway: L-tyrosine biosynthesis (amino-acid biosynthesis) in Staphylococcus aureus (strain N315).
